a holo-PCPII domain within [AprJ NRPS] (cpd48608) in ModelSEED biochemistry

formula C14H26N3O8PR2S, charge 0; SMILES *[NH2+][C@@H](COP(=O)([O-])OCC(C)(C)[C@@H](O)C(=O)NCCC(=O)NCCS)C(*)=O

MetaCyc AprJ-PCP2-Domain

Formed in:
- S-Adenosyl-L-methionine + apratoxin intermediate-[PCPII domain within AprJ NRPS] + L-isoleucinyl-[PCP domain within AprK NRPS] <=> S-Adenosyl-homocysteine + 3 H+ + a holo-PCPII domain within [AprJ NRPS] + apratoxin intermediate-[PCP domain within AprK NRPS] (rxn57409)
Consumed in:
- ATP + L-Alanine + a holo-PCPII domain within [AprJ NRPS] <=> PPi + AMP + L-alanyl-[PCPII domain within AprJ NRPS] (rxn58301)